PRC2 methylates histones and DNA

Organism: Homo sapiens
Source: Reactome R-HSA-212300; GO: negative regulation of gene expression, epigenetic (GO:0045814)

Part of: Epigenetic regulation of gene expression

Polycomb group proteins are responsible for the heritable repression of genes during development (Lee et al. 2006, Ku et al. 2008, reviewed in Simon and Kingston 2009, Margueron and Reinberg 2011, Di Croce and Helin 2013). Two major families of Polycomb complexes exist: Polycomb Repressive Complex 1 (PRC1) and Polycomb Repressive Complex 2 (PRC2). PRC1 and PRC2 each appear to comprise sets of distinct complexes that contain common core subunits and distinct accessory subunits (reviewed in Nayak et al. 2011). PRC2, through its component EZH2 or, in some complexes, EZH1 produces the initial molecular mark of repression, the trimethylation of lysine-27 of histone H3 (H3K27me3). How PRC2 is initially recruited to a locus remains unknown, however cytosine-guanine (CpG) motifs and transcripts have been suggested. Different mechanisms may be used at different loci. The trimethylated H3K27 produced by PRC2 is bound by the Polycomb subunit of PRC1. PRC1 ubiquitinates histone H2A and maintains repression.
References, PMID: 23473600, 24096405, 21941108, 21248841, 18974828, 19738629

Steps in order:

Step 1: Polycomb Repressive Complex 2 (PRC2) Is recruited to chromatin
The core of the Polycomb Repressor Complex 2 (PRC2) contains EZH2, EED, SUV12, RpAp46, and RpAp48 (Kuzzmichev et al. 2002, Cao et al. 2002). PRC2 complexes at different sites in the genome contain the core subunits plus different accessory subunits. In Drosophila PRC2 is recruited to chromatin by specific DNA sequences. In vertebrates PRC2 appears to be recruited to chromatin through several mechanisms: some (about 20%) of noncoding RNAs tethered to the locus of origin recruit PRC2 via the RNA-binding activity of EZH2 (Zhao et al. 2008, Khalil et al. 2009), GC-rich sequence elements in DNA (Mendenhall et al. 2010) and poly(ADP-ribosyl) polymerase at sites of DNA damage (Chou et al. 2010) can also recruit polycomb components, The DNA-binding proteins JARID2, AEBP2, and YY1 recruit PRC2 (Pasini et al. 2010, Li et al. 2010, reviewed in Kim and Kim 2012). The EED subunit of PRC2 can bind existing trimethylated lysine-27 on histone H3 of PRC2 which may provide a mechanism for propagation of trimethylated lysine-27 during DNA replication (Xu et al. 2010).
EPOP (also known as C17orf96) reduces association of the PRC2 complex with chromatin and enables low expression of a fraction of PRC2 target genes (Liefke and Shi 2015, Beringer et al.2016: mouse embryonic stem cells were used).
Reaction: Chromatin + PRC2 -> PRC2:Chromatin
Location: nucleoplasm
Inhibitors (-): EPOP:PRC2 (active unit: EPOP)
Where:
  Chromatin = complex of Nucleosome (Deacetylated), DNA
  Nucleosome (Deacetylated) = complex of 2 HIST1H4 (H4C1), 2 Histone H2B, 2 Histone H2A, 2 Histone H3
  Histone H2B = any of HIST1H2BK, HIST3H2BB, HIST1H2BA (H2BC1), HIST1H2BC (H2BC4), HIST1H2BD (H2BC5), HIST1H2BL, HIST1H2BN, HIST1H2BM, HIST1H2BB (H2BC3), HIST1H2BH (H2BC9), HIST1H2BO, HIST2H2BE, HIST1H2BJ, H2BFS (H2BC12L)
  Histone H2A = any of Histone H2A-Bbd (H2AB1), HIST1H2AB (H2AC4), HIST1H2AJ, HIST1H2AD (H2AC7), HIST1H2AC (H2AC6), HIST2H2AA3, HIST2H2AC, H2AFJ (H2AJ), H2AFV (H2AZ2), H2AFX (H2AX)
  Histone H3 = any of HIST1H3A (H3C1), HIST2H3A (H3C15), H3F3A (H3-3A)
  PRC2 = any of PRC2 (EZH2) Core, PRC2 (EZH2) Core:AEBP2, PRC2:JARID2:MTF2, PRC2:PHF1, PRC2:PHF19, PRC2 (EZH1) core:AEBP2, PRC2 (EZH1) core
  PRC2 (EZH2) Core = complex of EED, EZH2, RBBP4,7, SUZ12
  RBBP4,7 = any of RBBP4, RBBP7
  PRC2 (EZH2) Core:AEBP2 = complex of PRC2 (EZH2) Core, AEBP2
  PRC2:JARID2:MTF2 = complex of MTF2, PRC2 (EZH2) Core, JARID2
  PRC2:PHF1 = complex of PRC2 (EZH2) Core, PHF1
  PRC2:PHF19 = complex of PRC2 (EZH2) Core, PHF19
  PRC2 (EZH1) core:AEBP2 = complex of PRC2 (EZH1) core, AEBP2
  PRC2 (EZH1) core = complex of EED, RBBP4, SUZ12, EZH1
  PRC2:Chromatin = complex of Chromatin, PRC2
  EPOP:PRC2 = complex of EPOP, PRC2 (EZH1,EZH2) core
  PRC2 (EZH1,EZH2) core = any of PRC2 (EZH1) core, PRC2 (EZH2) Core
References, PMID: 18974356, 12435631, 20974918, 20123894, 23431328, 21170310, 19571010, 20937877, 27863225, 20075857, 27462409
Followed by: step 4, step 2

Step 2: PRC2 recruits DNA methyltransferases
In tumor cells the Polycomb Repressor Complex 2 associates with a DNA methyltransferase (DNMT) via the N-terminal region of EZH2 (Vire et al. 2006). DNMT1, DNMT3a, and DNMT3b can each bind EZH2 though only one is bound at any time. As inferred from mouse (Rush et al. 2009), EZH2 tethered to a locus is able to recruit Dnmt3a but additional factors may be required to trigger de novo DNA methylation. It is unknown if the DNMT is recruited only after PRC2 has been targeted to a locus.
Reaction: DNMT1,3A,3B + PRC2 Core:Chromatin -> DNMT1,3A,3B:PRC2:Chromatin
Location: nucleoplasm
Where:
  DNMT1,3A,3B = any of DNMT3A, DNMT3B, DNMT1
  PRC2 Core:Chromatin = complex of PRC2 (EZH2) Core, Chromatin
  DNMT1,3A,3B:PRC2:Chromatin = complex of DNMT1,3A,3B, PRC2 Core:Chromatin
References, PMID: 16357870
Followed by: step 3
Leads on, in another pathway, to: The GSDME gene promoter is hypermethylated (in Defective pyroptosis)

Step 3: DNMT1,3A,3B:PRC2 methylates cytosine and histone H3
DNA methyltransferases (DNMTs) associate with EZH2 of the Polycomb Repressive Complex 2 (PRC2) and methylate the 5 position of the cytosine ring in DNA (Vire et al. 2006). The histone methyltransferase activity of EZH2 also trimethylates lysine-27 of histone H3 (H3K27me3). The promoters of the MYT, WNT1, KCNA1, and CNR1 genes are methylated on cytosine by the DNMT:PRC2 complex however not all loci that have H3K27me3 by PRC2 also have cytosine methylation (Vire et al. 2006, Brinkman et al. 2012). DNA methylation and H3K27me3 appear to be mutually exclusive in CpG islands but are compatible throughout most of the rest of the genome (Brinkman et al. 2012). In mouse, DNA methylation and H3K27me3 appear to be antagonistic at most loci: loss of DNA methylation causes increased H3K27me3 while loss of PRC2 has little effect on DNA methylation (Hagarman et al. 2013). By competing with DNMT3a,b for association with PRC2, DNMT3L may antagonize DNA methylation at sites bound by PRC2 (Neri et al. 2013).
Reaction: 4 SAM + DNMT1,3A,3B:PRC2:Chromatin -> DNMT1,3A,3B:PRC2:Chromatin (5-mC, H3K27me3) + 4 SAH
Location: nucleoplasm
Catalyst: DNMT1,3A,3B:PRC2:Chromatin, methyltransferase activity (EC 2.1.1)
Where:
  SAM = S-adenosyl-L-methionine zwitterion
  DNMT1,3A,3B:PRC2:Chromatin (5-mC, H3K27me3) = complex of PRC2:Chromatin (5-methylcytosine, H3K27me3), DNMT1,3A,3B
  PRC2:Chromatin (5-methylcytosine, H3K27me3) = complex of PRC2 (EZH2) Core, Chromatin with hemimethylC, H3K27me3
  Chromatin with hemimethylC, H3K27me3 = complex of Nucleosome with H3K27me3, hemimethylated DNA
  Nucleosome with H3K27me3 = complex of 2 HIST1H4 (H4C1), 2 Histone H2B, 2 Histone H2A, 2 Histone H3 (H3K27me3)
  Histone H3 (H3K27me3) = any of Me3K28-HIST2H3A (H3C15), Me3K-28-H3F3A (H3-3A), H3K27Me3 (H3C1)
  Me3K28-HIST2H3A (H3C15): with N6,N6,N6-trimethyl-L-lysine at 28
  Me3K-28-H3F3A (H3-3A): with N6,N6,N6-trimethyl-L-lysine at 28
  H3K27Me3 (H3C1): with N6,N6,N6-trimethyl-L-lysine at 28
  SAH = S-adenosyl-L-homocysteine zwitterion
References, PMID: 8293469, 12435631, 16357870, 22466170, 23326524, 24074865, 11005794

Step 4: PRC2 trimethylates histone H3 at lysine-27
EZH2, a SET domain protein, trimethylates histone H3 at lysine 27 (H3K27) and lysine 9 (H3K9) (Kuzmichev et al. 2002, Cao et al. 2002, Kuzmichev et al. 2004, Martin et al. 2006, McCabe et al. 2012, Swalm et al. 2013). EZH2 has greater activity with lysine residues that have fewer methyl groups (unmethylated:monomethylated:dimethylated=9:6:1, McCabe et al. 2012). EZH1 rather than EZH2 is present in some PRC2 complexes and can also catalyze the trimethylation of H3K27 (inferred from mouse in Shen et al. 2008), however EZH1 is also able to repress transcription without methylating histone H3 (Margueron et al. 2008).
The catalytic activity of both EZH1- and EZH2-containing PRC2 complexes is inhibited by EZHIP (also known as CXorf67) (Jain et al. 2019, Hubner et al. 2019).
Reaction: PRC2:Chromatin + 3 SAM -> 3 SAH + PRC2:Chromatin (H3K27me3)
Location: nucleoplasm
Catalyst: PRC2:Chromatin, protein-lysine N-methyltransferase activity (active unit: EZH2) (EC 2.1.1)
Inhibitors (-): EZHIP:PRC2:Chromatin (active unit: EZHIP)
Where:
  PRC2:Chromatin (H3K27me3) = complex of PRC2, Chromatin with trimethylated H3K27
  Chromatin with trimethylated H3K27 = complex of Nucleosome with H3K27me3, DNA
  EZHIP:PRC2:Chromatin = complex of EZHIP, PRC2:Chromatin
References, PMID: 12435631, 30923826, 12351676, 19026781, 16431907, 31086175, 15099518, 16267050, 23679895, 22323599

Members (44): AEBP2, DNMT1, DNMT3A, DNMT3B, EED, EPOP, EZH1, EZH2, EZHIP, H2AB1, H2AC14, H2AC18, H2AC20, H2AC4, H2AC6, H2AC7, H2AJ, H2AX, H2AZ2, H2BC1, H2BC11, H2BC12, H2BC12L, H2BC13, H2BC14, H2BC15, H2BC17, H2BC21, H2BC26, H2BC3, H2BC4, H2BC5, H2BC9, H3-3A, H3C1, H3C15, H4C1, JARID2, MTF2, PHF1, PHF19, RBBP4, RBBP7, SUZ12